1'-Hydroxy-gamma-carotene glucoside <=> 1'-Hydroxy-gamma-carotene glucoside ester
KEGG reaction R07547

## Equation
1'-Hydroxy-gamma-carotene glucoside <=> 1'-Hydroxy-gamma-carotene glucoside ester

## Compounds
- 1'-Hydroxy-gamma-carotene glucoside (C15861, C46H68O6)
- 1'-Hydroxy-gamma-carotene glucoside ester (C15864, C47H67O7R)

## Substrate-product pairs
- 1'-Hydroxy-gamma-carotene glucoside / 1'-Hydroxy-gamma-carotene glucoside ester (RC00041)

## Pathways
- Carotenoid biosynthesis (map00906)
- Biosynthesis of secondary metabolites (map01110)

## Orthologs
- chlorobactene lauroyltransferase (cruD, K14598)
